Type: protein
Organism: Homo sapiens

Targets:
1. [this protein] increases the expression of AFP by transcriptional regulation (indirect). PMID 9792724
2. [this protein] increases the expression of AKR1C4 by transcriptional regulation (indirect). PMID 2044952
3. [this protein] increases the expression of HAS2 by transcriptional regulation. PMID 23896584

Regulator: HNF4G
Identifier: Q14541
Protein name: Hepatocyte nuclear factor 4-gamma